Type: protein
Organism: Homo sapiens

Targets:
- [this protein] is a component of Nax cation channel complex SCN2B-SCN3B variant (complex). PMID 22992729
- [this protein] is a component of Nax cation channel complex, SCN1B-SCN2B variant (complex). PMID 22992729
- [this protein] is a component of Nax cation channel complex, SCN1B-SCN4B variant (complex). PMID 22992729
- [this protein] is a component of Nax cation channel complex, SCN3B-SCN4B variant (complex). PMID 22992729

Regulator: SCN7A
Identifier: Q01118
Protein name: Sodium channel protein type 7 subunit alpha